RHEA:67200: N-acetyltyramine + H2O = tyramine + acetate

Left side:
- N-acetyltyramine: CHEBI:125610; formula C10H13NO2, charge 0; SMILES CC(=O)NCCc1ccc(O)cc1
- H2O [water]: CHEBI:15377; formula H2O, charge 0; SMILES O
Right side:
- tyramine [tyraminium]: CHEBI:327995; formula C8H12NO, charge 1; SMILES [NH3+]CCc1ccc(O)cc1
- acetate: CHEBI:30089; formula C2H3O2, charge -1; SMILES CC(=O)[O-]
Reaction SMILES (left to right): CC(=O)NCCC1=CC=C(O)C=C1.[H]O[H]>>[NH3+]CCC1=CC=C(O)C=C1.CC(=O)[O-]
Status: approved, chemically balanced.
Gene Ontology function: GO:0047416 arylalkyl acylamidase activity
Specific form of: an N-acetylarylalkylamine + H2O = an aralkylamine + acetate (RHEA:10352)

Enzymes curated in Swiss-Prot (2 proteins, 2 organisms):
- Arabidopsis thaliana (Mouse-ear cress): HDA14, Histone deacetylase 14, chloroplastic (Q941D6; physiological direction left-to-right; experimental; PMID:29247559)
- Oryza sativa subsp. japonica (Rice): HDAC10, Histone deacetylase 10, chloroplastic (Q2QWU2; physiological direction left-to-right; experimental; PMID:29247559)

Literature: PMID:29247559
